MNXR205422: reaction in the MetaNetX namespace

Reaction: (9Z,12Z,15Z)-octadecatrienoyl-CoA + (S)-carnitine = CoA + linolenoylcarnitine
Mass and charge balanced.
Compounds:
- (9Z,12Z,15Z)-octadecatrienoyl-CoA (MNXM1104785; chebi:74034), C39H60N7O17P3S, charge -4, SMILES CC/C=C\C/C=C\C/C=C\CCCCCCCC(=O)SCCNC(=O)CCNC(=O)[C@H](O)C(C)(C)COP(=O)([O-])OP(=O)([O-])OC[C@H]1O[C@@H](N2C=NC3=C2N=CN=C3N)[C@H](O)[C@@H]1OP(=O)([O-])[O-]
- (S)-carnitine (MNXM1105736; chebi:11060), C7H15NO3, charge 0, SMILES C[N+](C)(C)C[C@@H](O)CC(=O)[O-]
- CoA (MNXM727276; chebi:57287), C21H32N7O16P3S, charge -4, SMILES CC(C)(COP(=O)([O-])OP(=O)([O-])OC[C@H]1O[C@@H](N2C=NC3=C2N=CN=C3N)[C@H](O)[C@@H]1OP(=O)([O-])[O-])[C@@H](O)C(=O)NCCC(=O)NCCS
- linolenoylcarnitine (MNXM744586; chebi:232904), C25H43NO4, charge 0, SMILES CC/C=C\C/C=C\C/C=C\CCCCCCCC(=O)OC(CC(=O)[O-])C[N+](C)(C)C

The same reaction in each source database:
- VMH HMR_2711: Coenzyme A + Octadecatrienoylcarnitine => L-Carnitine + alpha-Linolenoyl-CoA
- VMH HMR_2713: Coenzyme A + Octadecatrienoylcarnitine => L-Carnitine + alpha-Linolenoyl-CoA
- VMH HMR_2859: Coenzyme A + Octadecatrienoylcarnitine => L-Carnitine + alpha-Linolenoyl-CoA
